Quillaic acid 3-O-beta-D-xylosyl-1,3-(beta-D-galactosyl-1,2)-beta-D-glucuronide-28-O-alpha-L-rhamnosyl-1,2-beta-D-fucoside + UDP-D-xylose <=> Quillaic acid 3-O-beta-D-xylosyl-1,3-(beta-D-galactosyl-1,2)-beta-D-glucuronide-28-O-beta-D-xylosyl-1,4-alpha-L-rhamnosyl-1,2-beta-D-fucoside + UDP
KEGG reaction R13159

Equation
Quillaic acid 3-O-beta-D-xylosyl-1,3-(beta-D-galactosyl-1,2)-beta-D-glucuronide-28-O-alpha-L-rhamnosyl-1,2-beta-D-fucoside + UDP-D-xylose <=> Quillaic acid 3-O-beta-D-xylosyl-1,3-(beta-D-galactosyl-1,2)-beta-D-glucuronide-28-O-beta-D-xylosyl-1,4-alpha-L-rhamnosyl-1,2-beta-D-fucoside + UDP

Compounds
* UDP (C00015, C9H14N2O12P2)
* UDP-D-xylose (C00190, C14H22N2O16P2)
* Quillaic acid 3-O-beta-D-xylosyl-1,3-(beta-D-galactosyl-1,2)-beta-D-glucuronide-28-O-alpha-L-rhamnosyl-1,2-beta-D-fucoside (C22658, C59H92O28)
* Quillaic acid 3-O-beta-D-xylosyl-1,3-(beta-D-galactosyl-1,2)-beta-D-glucuronide-28-O-beta-D-xylosyl-1,4-alpha-L-rhamnosyl-1,2-beta-D-fucoside (C22660, C64H100O32)

Substrate-product pairs
* Quillaic acid 3-O-beta-D-xylosyl-1,3-(beta-D-galactosyl-1,2)-beta-D-glucuronide-28-O-alpha-L-rhamnosyl-1,2-beta-D-fucoside / Quillaic acid 3-O-beta-D-xylosyl-1,3-(beta-D-galactosyl-1,2)-beta-D-glucuronide-28-O-beta-D-xylosyl-1,4-alpha-L-rhamnosyl-1,2-beta-D-fucoside (RC00049)

Pathways
* Biosynthesis of various plant secondary metabolites (map00999)
* Metabolic pathways (map01100)
* Biosynthesis of secondary metabolites (map01110)

Modules
* QS-7 biosynthesis, 2,3-epoxysqualene => QS-7 (M00971)

Enzymes
* (EC 2.4.2.-)

Orthologs
* quillaic acid 3-O-Xyl/L-Rha-1,3-(Gal-1,2)-GlcA-28-O-L-Rha-1,2-Fuc beta-1,4-xylosyltransferase (UGT91AQ1, K26490)

Comment
* xylosyltransferase

References
* Reed J et al. Elucidation of the pathway for biosynthesis of saponin adjuvants from the soapbark tree. Science 379:1252-1264 (2023) PMID:36952412
